Caption: Flow of substrates and products is indicated by arrows and enzymes catalyze the reaction are labeled beside arrows. Heat maps of the genes encoding the enzymes are placed beside the enzymes. Each grid indicates a sampled period. The first four grids indicate superior grains of 10DAF, 15DAF, 21DAF, 27DAF, and the last four grids indicate inferior grains of 10DAF, 15DAF, 21DAF, 27DAF. Expression of genes (in TPM) was subjected to log2 conversion. With those zero expression genes, zero was converted with 0.01(in TPM).
Paper: Dynamic Analysis of Gene Expression in Rice Superior and Inferior Grains by RNA-Seq. Hongzheng Sun, et al. PLoS One. 2015;10(9):e0137168. PMC4565701, F3
Pathway figure: Dynamic Analysis of Gene Expression in Rice Superior and Inferior Grains by RNA-Seq
